MNXR168042: reaction in the MetaNetX namespace

Reaction: a 2-acyl-sn-glycero-3-phospho-L-serine + H2O = a 2-acyl-sn-glycerol 3-phosphate + L-serine
Not balanced or not checked.
Compounds:
- a 2-acyl-sn-glycero-3-phospho-L-serine (MNXM727592; chebi:65214), C7H12NO9P*, charge -1, SMILES [*]C(=O)O[C@H](CO)COP(=O)([O-])OC[C@H]([NH3+])C(=O)[O-]
- H2O (WATER; mnx:WATER), H2O, charge 0, SMILES [H]O[H]
- a 2-acyl-sn-glycerol 3-phosphate (MNXM729349; chebi:64982), C4H6O7P*, charge -2, SMILES [*]C(=O)O[C@H](CO)COP(=O)([O-])[O-]
- L-serine (MNXM737787; chebi:33384), C3H7NO3, charge 0, SMILES [NH3+][C@@H](CO)C(=O)[O-]

The same reaction in each source database:
- Rhea 41716: a 2-acyl-sn-glycero-3-phospho-L-serine + H2O = a 2-acyl-sn-glycerol 3-phosphate + L-serine + H(+)
